Organism: Prochlorococcus marinus (strain AS9601)

Sub-pathway: L-histidine from 5-phospho-alpha-D-ribose 1-diphosphate
Step 1 of 9: ATP phosphoribosyltransferase, gene hisG (A9601_06161), UniProt A2BQ41, EC 2.4.2.17
  1-(5-phospho-beta-D-ribosyl)-ATP + diphosphate = 5-phospho-alpha-D-ribose 1-diphosphate + ATP [RHEA:18473]
  Location: Cytoplasm
  Evidence for the pathway: by sequence model
Step 4 of 9: 1-(5-phosphoribosyl)-5-[(5-phosphoribosylamino)methylideneamino] imidazole-4-carboxamide isomerase, gene hisA (A9601_08601), UniProt A2BQT3, EC 5.3.1.16
  1-(5-phospho-beta-D-ribosyl)-5-[(5-phospho-beta-D-ribosylamino)methylideneamino]imidazole-4-carboxamide = 5-[(5-phospho-1-deoxy-D-ribulos-1-ylimino)methylamino]-1-(5-phospho-beta-D-ribosyl)imidazole-4-carboxamide [RHEA:15469]
  Location: Cytoplasm
  Evidence for the pathway: by sequence model
Step 5 of 9: Imidazole glycerol phosphate synthase subunit HisF, gene hisF (A9601_04851), UniProt A2BPR2, EC 4.3.2.10
  5-[(5-phospho-1-deoxy-D-ribulos-1-ylimino)methylamino]-1-(5-phospho-beta-D-ribosyl)imidazole-4-carboxamide + L-glutamine = D-erythro-1-(imidazol-4-yl)glycerol 3-phosphate + 5-amino-1-(5-phospho-beta-D-ribosyl)imidazole-4-carboxamide + L-glutamate + H(+) [RHEA:24793]
  Location: Cytoplasm
  Function: IGPS catalyzes the conversion of PRFAR and glutamine to IGP, AICAR and glutamate. The HisF subunit catalyzes the cyclization activity that produces IGP and AICAR from PRFAR using the ammonia provided by the HisH subunit.
  Evidence for the pathway: by sequence model
Step 6 of 9: Imidazoleglycerol-phosphate dehydratase, gene hisB (A9601_03041), UniProt A2BP81, EC 4.2.1.19
  D-erythro-1-(imidazol-4-yl)glycerol 3-phosphate = 3-(imidazol-4-yl)-2-oxopropyl phosphate + H2O [RHEA:11040]
  Location: Cytoplasm
  Evidence for the pathway: by sequence model

Pathway: L-histidine biosynthesis (amino-acid biosynthesis) in Prochlorococcus marinus (strain AS9601).
